Antimycin A (part 2 of 2)
Homo sapiens, Comparative Toxicogenomics Database, MeSH D000968

- [Antimycin A co-treated with chromium hexavalent ion] affects ATP metabolic process, in HeLa Cells (PMID 24732427)
- [[Antimycin A co-treated with chromium hexavalent ion] affects ATP metabolic process] which results in decreased abundance of Adenosine Triphosphate, in HeLa Cells (PMID 24732427)
- [Ascorbic Acid co-treated with Antimycin A] affects ATP metabolic process, in HeLa Cells (PMID 24732427)
- [[Ascorbic Acid co-treated with Antimycin A] affects ATP metabolic process] which results in increased abundance of Adenosine Triphosphate, in HeLa Cells (PMID 24732427)
- Ascorbic Acid inhibits the reaction [[[Antimycin A co-treated with chromium hexavalent ion] affects ATP metabolic process] which results in decreased abundance of Adenosine Triphosphate], in HeLa Cells (PMID 24732427)
- Antimycin A results in increased cell death, in Myeloid Cells, Cell Line, Tumor (PMID 20116850)
- Antimycin A results in increased cell death, in Hep G2 Cells, Spheroids, Cellular (PMID 32607615)
- Antimycin A results in increased cell death, in Neurons, Cell Line, Tumor (PMID 34029635)
- Antimycin A results in decreased cell population proliferation, in HL-60 Cells (PMID 32305330)
- Antimycin A results in decreased cell population proliferation, in Hep G2 Cells (PMID 34642769)
- Acetylcysteine inhibits the reaction [Antimycin A results in decreased cellular metabolic process], in Gingiva, Cell Line, Tumor (PMID 32662599)
- Acetylcysteine inhibits the reaction [Antimycin A results in decreased cellular metabolic process], in Tongue, Cell Line, Tumor (PMID 32662599)
- Acetylcysteine inhibits the reaction [Antimycin A results in decreased cellular metabolic process], in Adipose Tissue, Mesenchymal Stem Cells, Cells, Cultured (PMID 35430258)
- Antimycin A results in decreased cellular metabolic process, in Kidney, Cell Line, Transformed (PMID 32607615)
- Antimycin A results in decreased cellular metabolic process, in Gingiva, Cell Line, Tumor (PMID 32662599)
- Antimycin A results in decreased cellular metabolic process, in Tongue, Cell Line, Tumor (PMID 32662599)
- Antimycin A results in decreased cellular metabolic process, in Neurons, Cell Line, Tumor (PMID 33512557, 34029635)
- Antimycin A results in decreased cellular metabolic process, in Adipose Tissue, Mesenchymal Stem Cells, Cells, Cultured (PMID 35430258)
- [Deoxyglucose results in increased susceptibility to Antimycin A] which results in decreased cellular metabolic process, in Hep G2 Cells (PMID 34642769)
- [Galactose results in increased susceptibility to Antimycin A] which results in decreased cellular metabolic process, in Hep G2 Cells (PMID 32607615, 34642769)
- [Rotenone co-treated with Antimycin A] results in decreased cellular metabolic process, in Neurons, Cell Line, Tumor (PMID 34029635)
- Antimycin A results in decreased cellular respiration, in Kidney, Cell Line, Transformed (PMID 32607615)
- Antimycin A results in decreased cellular respiration, in Hep G2 Cells (PMID 32607615)
- Antimycin A results in decreased cellular respiration, in Neurons, Cell Line, Transformed, Mitochondria (PMID 33512557)
- Antimycin A results in decreased cellular respiration, in HeLa Cells, Mitochondria (PMID 24732427)
- Ascorbic Acid inhibits the reaction [chromium hexavalent ion promotes the reaction [Antimycin A results in decreased cellular respiration]], in HeLa Cells, Mitochondria (PMID 24732427)
- chromium hexavalent ion promotes the reaction [Antimycin A results in decreased cellular respiration], in HeLa Cells, Mitochondria (PMID 24732427)
- [Rotenone co-treated with Antimycin A] inhibits the reaction [Carbonyl Cyanide p-Trifluoromethoxyphenylhydrazone inhibits the reaction [WZ35 compound results in decreased cellular respiration]], in Stomach, Cell Line, Tumor (PMID 31958483)
- Acetylcysteine inhibits the reaction [[Antimycin A results in increased cellular response to DNA damage stimulus] which results in increased abundance of 8-Hydroxy-2'-Deoxyguanosine], in Tongue, Cell Line, Tumor (PMID 32662599)
- Acetylcysteine inhibits the reaction [[Antimycin A results in increased cellular response to DNA damage stimulus] which results in increased expression of H2AX protein], in Tongue, Cell Line, Tumor (PMID 32662599)
- Antimycin A results in increased cellular response to DNA damage stimulus, in Gingiva, Cell Line, Tumor (PMID 32662599)
- Antimycin A results in increased cellular response to DNA damage stimulus, in Tongue, Cell Line, Tumor (PMID 32662599)
- [Antimycin A results in increased cellular response to DNA damage stimulus] which results in increased abundance of 8-Hydroxy-2'-Deoxyguanosine, in Gingiva, Cell Line, Tumor (PMID 32662599)
- [Antimycin A results in increased cellular response to DNA damage stimulus] which results in increased abundance of 8-Hydroxy-2'-Deoxyguanosine, in Tongue, Cell Line, Tumor (PMID 32662599)
- [Antimycin A results in increased cellular response to DNA damage stimulus] which results in increased expression of H2AX protein, in Gingiva, Cell Line, Tumor (PMID 32662599)
- [Antimycin A results in increased cellular response to DNA damage stimulus] which results in increased expression of H2AX protein, in Tongue, Cell Line, Tumor (PMID 32662599)
- Antimycin A results in increased cysteine-type endopeptidase activity involved in apoptotic process, in Neurons, Cell Line, Tumor (PMID 34029635)
- Acetylcysteine inhibits the reaction [Antimycin A results in increased DNA catabolic process], in Adipose Tissue, Mesenchymal Stem Cells, Cells, Cultured (PMID 35430258)
- Antimycin A results in increased DNA catabolic process, in Adipose Tissue, Mesenchymal Stem Cells, Cells, Cultured (PMID 35430258)
- Antimycin A promotes the reaction [3-(2'-deoxy-beta-D-erythro-pentofuranosyl)pyrimido(1,2-alpha)purin-10(3H)-one results in increased DNA modification], in Colon, Cell Line, Tumor, Mitochondria, Chromosomes (PMID 29438559)
- MitoTEMPO inhibits the reaction [Antimycin A promotes the reaction [3-(2'-deoxy-beta-D-erythro-pentofuranosyl)pyrimido(1,2-alpha)purin-10(3H)-one results in increased DNA modification]], in Colon, Cell Line, Tumor, Mitochondria, Chromosomes (PMID 29438559)
- [Antimycin A results in increased negative regulation of mitotic cell cycle] which results in increased G1 phase, in Gingiva, Cell Line, Tumor (PMID 32662599)
- [Antimycin A results in increased negative regulation of mitotic cell cycle] which results in increased G1 phase, in Tongue, Cell Line, Tumor (PMID 32662599)
- [Antimycin A results in increased negative regulation of mitotic cell cycle] which results in increased G2/M transition of mitotic cell cycle, in Gingiva, Cell Line, Tumor (PMID 32662599)
- [Antimycin A results in increased negative regulation of mitotic cell cycle] which results in increased G2/M transition of mitotic cell cycle, in Tongue, Cell Line, Tumor (PMID 32662599)
- Antimycin A results in increased glycolytic process, in Kidney, Cell Line, Transformed (PMID 32607615)
- Antimycin A results in increased glycolytic process, in Hep G2 Cells (PMID 32607615)
- Antimycin A inhibits the reaction [Diatrizoate results in increased histamine secretion mediated by immunoglobulin], in Basophils, Cells, Cultured (PMID 9534695)
- Antimycin A inhibits the reaction [Diatrizoate results in increased histamine secretion mediated by immunoglobulin], in Lung, Mast Cells, Cells, Cultured (PMID 9534695)
- Antimycin A inhibits the reaction [Diatrizoate results in increased histamine secretion mediated by immunoglobulin], in Skin, Mast Cells, Cells, Cultured (PMID 9534695)
- [Antimycin A co-treated with Glucose deficiency co-treated with Galactose] results in decreased mitochondrial ATP synthesis coupled electron transport, in Hep G2 Cells (PMID 25746382)
- [Rotenone co-treated with Antimycin A] results in increased negative regulation of cellular respiration, in Jurkat Cells (PMID 33070465)
- [Rotenone co-treated with Antimycin A] results in increased negative regulation of cellular respiration, in Lymph Nodes, Precursor Cells, B-Lymphoid, Cell Line, Tumor (PMID 33070465)
- [Rotenone co-treated with Antimycin A] results in increased negative regulation of cellular respiration, in Myeloid Progenitor Cells, Cell Line, Tumor (PMID 33070465)
- [Rotenone co-treated with Antimycin A] results in increased negative regulation of cellular respiration, in Precursor Cells, T-Lymphoid, Cell Line, Tumor (PMID 33070465)
- [Rotenone co-treated with Antimycin A] results in increased negative regulation of cellular respiration, in Plasma Cells, Cell Line, Tumor (PMID 33070465)
- [[Rotenone co-treated with Antimycin A] results in increased negative regulation of cellular respiration] which results in decreased metabolism of Oxygen, in Jurkat Cells (PMID 33070465)
- [[Rotenone co-treated with Antimycin A] results in increased negative regulation of cellular respiration] which results in decreased metabolism of Oxygen, in Lymph Nodes, Precursor Cells, B-Lymphoid, Cell Line, Tumor (PMID 33070465)
- [[Rotenone co-treated with Antimycin A] results in increased negative regulation of cellular respiration] which results in decreased metabolism of Oxygen, in Myeloid Progenitor Cells, Cell Line, Tumor (PMID 33070465)
- [[Rotenone co-treated with Antimycin A] results in increased negative regulation of cellular respiration] which results in decreased metabolism of Oxygen, in Precursor Cells, T-Lymphoid, Cell Line, Tumor (PMID 33070465)
- [[Rotenone co-treated with Antimycin A] results in increased negative regulation of cellular respiration] which results in decreased metabolism of Oxygen, in Plasma Cells, Cell Line, Tumor (PMID 33070465)
- Antimycin A results in increased negative regulation of mitochondrial membrane potential, in HL-60 Cells, Mitochondria (PMID 25163676)
- Antimycin A results in increased negative regulation of mitotic cell cycle, in Gingiva, Cell Line, Tumor (PMID 32662599)
- Antimycin A results in increased negative regulation of mitotic cell cycle, in Tongue, Cell Line, Tumor (PMID 32662599)
- Antimycin A results in increased negative regulation of oxygen metabolic process, in Hep G2 Cells (PMID 32730863)
- Antimycin A results in decreased neuron projection development, in Neurons, Cell Line, Tumor (PMID 33512557)
- Antimycin A results in increased positive regulation of NIK/NF-kappaB signaling, in Synovial Membrane, Fibroblasts, Cells, Cultured (PMID 24609059)
- Antimycin A results in decreased positive regulation of oxidative phosphorylation, in Lung, Cell Line, Tumor (PMID 24403227)
- Antimycin A results in increased positive regulation of peptidyl-threonine phosphorylation, in Lung, Cell Line, Tumor (PMID 27629431)
- Antimycin A results in increased positive regulation of reactive oxygen species biosynthetic process, in HL-60 Cells, Mitochondria (PMID 25163676)
- Antimycin A results in increased positive regulation of reactive oxygen species biosynthetic process, in HL-60 Cells (PMID 24307199)
- Antimycin A results in increased positive regulation of reactive oxygen species biosynthetic process, in Synovial Membrane, Fibroblasts, Cells, Cultured (PMID 24609059)
- Acetylcysteine inhibits the reaction [[Antimycin A affects reactive oxygen species metabolic process] which results in increased abundance of Reactive Oxygen Species], in Tongue, Cell Line, Tumor (PMID 32662599)
- Acetylcysteine inhibits the reaction [[Antimycin A affects reactive oxygen species metabolic process] which results in increased abundance of Reactive Oxygen Species], in Adipose Tissue, Mesenchymal Stem Cells, Cells, Cultured, Intracellular Space (PMID 35430258)
- Antimycin A affects reactive oxygen species metabolic process, in Gingiva, Cell Line, Tumor (PMID 32662599)
- Antimycin A affects reactive oxygen species metabolic process, in Tongue, Cell Line, Tumor (PMID 32662599)
- Antimycin A affects reactive oxygen species metabolic process, in Adipose Tissue, Mesenchymal Stem Cells, Cells, Cultured, Intracellular Space (PMID 35430258)
- Antimycin A affects reactive oxygen species metabolic process, in THP-1 Cells, Mitochondria (PMID 32917723)
- [Antimycin A affects reactive oxygen species metabolic process] which results in increased abundance of Hydrogen Peroxide, in THP-1 Cells, Mitochondria (PMID 32917723)
- [Antimycin A affects reactive oxygen species metabolic process] which results in increased abundance of Reactive Oxygen Species, in Gingiva, Cell Line, Tumor (PMID 32662599)
- [Antimycin A affects reactive oxygen species metabolic process] which results in increased abundance of Reactive Oxygen Species, in Tongue, Cell Line, Tumor (PMID 32662599)
- [Antimycin A affects reactive oxygen species metabolic process] which results in increased abundance of Reactive Oxygen Species, in Adipose Tissue, Mesenchymal Stem Cells, Cells, Cultured, Intracellular Space (PMID 35430258)
- [Antimycin A co-treated with chromium hexavalent ion] affects reactive oxygen species metabolic process, in HeLa Cells (PMID 24732427)
- [[Antimycin A co-treated with chromium hexavalent ion] affects reactive oxygen species metabolic process] which results in increased abundance of Reactive Oxygen Species, in HeLa Cells (PMID 24732427)
- Antimycin A inhibits the reaction [[benzo(a)pyrene-1,6-quinone affects reactive oxygen species metabolic process] which results in increased abundance of Hydrogen Peroxide], in Endothelial Cells, Cell Line, Mitochondria (PMID 31953210)
- Antimycin A promotes the reaction [[benzo(a)pyrene-1,6-quinone affects reactive oxygen species metabolic process] which results in increased abundance of Hydrogen Peroxide], in Endothelial Cells, Cell Line (PMID 31953210)
- [Ascorbic Acid co-treated with Antimycin A] affects reactive oxygen species metabolic process, in HeLa Cells (PMID 24732427)
- [[Ascorbic Acid co-treated with Antimycin A] affects reactive oxygen species metabolic process] which results in decreased abundance of Reactive Oxygen Species, in HeLa Cells (PMID 24732427)
- Ascorbic Acid inhibits the reaction [[[Antimycin A co-treated with chromium hexavalent ion] affects reactive oxygen species metabolic process] which results in increased abundance of Reactive Oxygen Species], in HeLa Cells (PMID 24732427)
- Acetylcysteine inhibits the reaction [Antimycin A affects regulation of mitochondrial membrane potential], in Tongue, Cell Line, Tumor, Mitochondria (PMID 32662599)
- Antimycin A affects regulation of mitochondrial membrane potential, in Kidney, Cell Line, Transformed, Mitochondria (PMID 32607615)
- Antimycin A affects regulation of mitochondrial membrane potential, in Hep G2 Cells, Mitochondria (PMID 32607615, 34642769)
- Antimycin A affects regulation of mitochondrial membrane potential, in Gingiva, Cell Line, Tumor, Mitochondria (PMID 32662599)
- Antimycin A affects regulation of mitochondrial membrane potential, in Tongue, Cell Line, Tumor, Mitochondria (PMID 32662599)
- Antimycin A affects regulation of mitochondrial membrane potential, in Neurons, Cell Line, Tumor, Mitochondria (PMID 33512557)
- [Oligomycins co-treated with Antimycin A] affects regulation of mitochondrial membrane potential, in HeLa Cells (PMID 28673964)
- [Rotenone co-treated with Antimycin A] results in decreased respiratory electron transport chain, in Monocytes, Cell Line, Tumor (PMID 28013001)
- [[Rotenone co-treated with Antimycin A] results in decreased respiratory electron transport chain] which results in decreased metabolism of Oxygen, in Monocytes, Cell Line, Tumor (PMID 28013001)
- Acetylcysteine inhibits the reaction [[Antimycin A affects superoxide anion generation] which results in increased abundance of Superoxides], in Tongue, Cell Line, Tumor, Mitochondria (PMID 32662599)
- Antimycin A affects superoxide anion generation, in Gingiva, Cell Line, Tumor, Mitochondria (PMID 32662599)
- Antimycin A affects superoxide anion generation, in Tongue, Cell Line, Tumor, Mitochondria (PMID 32662599)
- [Antimycin A affects superoxide anion generation] which results in increased abundance of Superoxides, in Gingiva, Cell Line, Tumor, Mitochondria (PMID 32662599)
- [Antimycin A affects superoxide anion generation] which results in increased abundance of Superoxides, in Tongue, Cell Line, Tumor, Mitochondria (PMID 32662599)
- Antimycin A results in increased superoxide anion generation, in Bronchi, Epithelial Cells, Cell Line, Transformed (PMID 22648416)
